Acylphosphatase-1 (gene ACYP1, UniProt P41500, BMDBP00151)

Organism: Bos taurus
Type: enzyme
EC: 3.6.1.7
General function: Energy production and conversion

Associated metabolites
Phosphate